DEFB130A (Homo sapiens): relations recorded in Comparative Toxicogenomics Database
Gene-to-gene relations here were derived automatically, often by joining two papers through a shared chemical. They need not mean that one gene acts on the other.

DEFB130A is affected by CGP 52608 [PMID 28238834].
DEFB130A is in a complex with RORA.